Curated chemical-gene interactions, Comparative Toxicogenomics Database
Organism: Cavia porcellus

Interactions in context:
- the compound inhibits the reaction [Dietary Fats results in increased expression of EDN1 protein] (PMID 30342015)

Effects on cell and tissue processes:
- the compound inhibits the reaction [Dietary Fats results in increased lipid catabolic process], in Serum (PMID 30342015)
- the compound inhibits the reaction [Dietary Fats results in decreased nitric oxide biosynthetic process], in Serum (PMID 30342015)
- the compound inhibits the reaction [Dietary Fats results in decreased superoxide dismutase activity], in Serum (PMID 30342015)

Compound: Simvastatin (MeSH D019821)
